Prpf8: innate immunity interactions
Curated in InnateDB. Organism: Mus musculus.

Eed interacts with Prpf8 (physical association). coimmunoprecipitation, stem cell, embryo, PMID 24457600; affinity chromatography technology, PMID 24457600